DUMP biosynthesis in Neisseria meningitidis serogroup A / serotype 4A (strain DSM 15465 / Z2491)

Class: Pyrimidine metabolism

Sub-pathway: dUMP from dCTP (dUTP route)
Step 1 of 2: dCTP deaminase, gene dcd (NMA1060), UniProt P63903, EC 3.5.4.13
  dCTP + H2O + H(+) = dUTP + NH4(+) [RHEA:22680]
  Evidence for the pathway: by sequence model
Step 2 of 2: Deoxyuridine 5'-triphosphate nucleotidohydrolase, gene dut (NMA1112), UniProt Q9JUW1, EC 3.6.1.23
  dUTP + H2O = dUMP + diphosphate + H(+) [RHEA:10248]
  Cofactors: Mg(2+)
  Evidence for the pathway: by sequence model
